Caption: A model for nuclear-cytosolic translocation of APE1 in response to NO stimulation. APE1 carries an importin-dependent NLS at the N-terminal end (not shown). Two antiparellel beta-strands (B1 and B2) in close proximity to C93 and C310 are masked in the internal structure. In rested cells, APE1 resides in the nucleus due to the existence of NLS. Upon nitrosative stress, S-nitrosation of C93 and C310 contributes to unmasking of the B1 and/or B2 by changing conformation, which may facilitate the nuclear export of APE1 in a CRM1-independet manner (perhaps mediated by an unknown transport protein). At the same time, importin-dependent nuclear import pathway is repressed by NO insult, which may prevent the already exported cytosolic APE1 from re-import into the nucleus. However, once the intracellular environment becomes reductive (e.g. the increased reducing molecules such as DTT), both NO-elicited S-nitrosation of APE1 and NO-caused repression of importin can be abrogated; thus, the inducible nuclear export of APE1 by NO could be prevented or reversed.
Paper: Nitric oxide controls nuclear export of APE1/Ref-1 through S-nitrosation of Cysteines 93 and 310. Jing Qu, et al. Nucleic Acids Res. 2007 Apr;35(8):2522-2532. PMC1885639, F8
Pathway figure: A model for nuclear-cytosolic translocation of APE1 in response to NO stimulation
